# FAM3C
Organism: Homo sapiens
Protein name: Protein FAM3C

Receptors in cell-cell communication lists:
- GLRA2 (Glycine receptor subunit alpha-2): listed by CellPhoneDB (via LIANA), CellTalkDB, LIANA consensus, NicheNet v1, NicheNet v2; predicted; PMID 32103204
- LIFR (Leukemia inhibitory factor receptor): listed by ConnectomeDB2025, ICELLNET v2, LIANA consensus, NicheNet v2, connectomeDB2020; Cytokine: type 1; secreted ligand; PMID 30692635
- LAMP1 (Lysosome-associated membrane glycoprotein 1): listed by CellPhoneDB (via LIANA), CellTalkDB, LIANA consensus, NicheNet v2; PMID 32103204
- ADGRG5 (Adhesion G protein-coupled receptor G5): listed by CellPhoneDB (via LIANA), LIANA consensus, NicheNet v2
- CLEC2D (C-type lectin domain family 2 member D): listed by CellPhoneDB (via LIANA), LIANA consensus, NicheNet v2
- FFAR2 (Free fatty acid receptor 2): listed by CellPhoneDB (via LIANA), LIANA consensus, NicheNet v2
- GPR42 (G protein-coupled receptor 42): listed by CellPhoneDB (via LIANA), LIANA consensus, NicheNet v2
- KIR2DL3 (Killer cell immunoglobulin-like receptor 2DL3): listed by CellPhoneDB (via LIANA), LIANA consensus, NicheNet v2
- PDCD1 (Programmed cell death protein 1): listed by CellPhoneDB (via LIANA), LIANA consensus, NicheNet v2
- HLA-C (HLA class I histocompatibility antigen, C alpha chain): listed by CellPhoneDB (via LIANA)